SNAR-D (Homo sapiens): relations recorded in Comparative Toxicogenomics Database

SNAR-D is affected by benzo[e]pyrene [PMID 30157460]; methapyrilene [PMID 30157460]; methylisothiazolinone [PMID 31629900]; rotenone [PMID 29955902]; silicon dioxide [PMID 34973136].